Ortholog: interactor protein for cytohesin exchange factors 1
KEGG ortholog K23795
Symbol: IPCEF1

Genes in model organisms
- Homo sapiens (human): IPCEF1
- Rattus norvegicus (rat): Ipcef1
